gpr34a (ZFIN:ZDB-GENE-030131-7228)
Organism: Danio rerio
Type: Gene Ontology causal activity model

Annotated activities:
- gpr34a has G protein-coupled receptor activity [direct assay: PMID 12835326]
- gpr34a acts causally upstream of or within G protein-coupled receptor signaling pathway [sequence similarity: PMID 12835326]
Other statements:
- gpr34a (located in plasma membrane) [sequence similarity: PMID 12835326]